# VPS9D1
Organism: Homo sapiens
Identifier: Q9Y2B5
Protein name: VPS9 domain-containing protein 1

Regulation collected from pathway and interaction resources:
- EGR1 (Early growth response protein 1) regulates transcription of VPS9D1 [PAZAR, ReMap, DoRothEA confidence B; PMID 20690147]

Intercellular roles and location: intracellular